4-O-(beta-D-mannosyl)-erythritol (cpd46568) in ModelSEED biochemistry

formula C10H20O9, charge 0, mass 284.263; SMILES OC[C@@H](O)[C@@H](O)CO[C@@H]1O[C@H](CO)[C@@H](O)C(O)[C@@H]1O; InChIKey UGJALIVEHMFBSP-ASPZDKEXSA-N

MetaCyc CPD-25644

Formed in:
- GDP-mannose + Phycite <=> GDP + H+ + 4-O-(beta-D-mannosyl)-erythritol (rxn57224)
Consumed in:
- ACYL-COA + 4-O-(beta-D-mannosyl)-erythritol <=> CoA + a 4-O-(2'-O-acyl-beta-D-mannopyranosyl)-erythritol (rxn58894)